Compound: Sodium chlorite
KEGG compound C19523
Also called: Textone

## Properties
* Formula: NaClO2
* Exact mass: 89.9485
* Mol weight: 90.44

## Classification
* Anatomical Therapeutic Chemical (ATC) classification > D DERMATOLOGICALS > D03 PREPARATIONS FOR TREATMENT OF WOUNDS AND ULCERS > D03A CICATRIZANTS > D03AX Other cicatrizants > D03AX11 Sodium chlorite

## Comment
* ATC code: D03AX11

## Cross-references
* CAS: 7758-19-2
* PubChem: 124490195
